# 2-Methylquinoline-3,4-diol
KEGG compound C06331

Properties
- Formula: C10H9NO2
- Exact mass: 175.0633
- Mol weight: 175.184

Reactions
- 2-Methylquinoline-3,4-diol + Oxygen <=> N-Acetylanthranilate + CO (R05155, EC 1.13.11.48)

Cross-references
- PubChem: 8567
- ChEBI: 1215
- PDB-CCD: HQD[PDBj]
- 3DMET: B00938
- NIKKAJI: J2.761.004H
